1,6-anhydro-N-acetylmuramate degradation in Acinetobacter baylyi (strain ATCC 33305 / BD413 / ADP1)

Class: Amino-sugar metabolism

Member: Anhydro-N-acetylmuramic acid kinase, gene anmK (ACIAD0011), UniProt Q6FG11, EC 2.7.1.170
  1,6-anhydro-N-acetyl-beta-muramate + ATP + H2O = N-acetyl-D-muramate 6-phosphate + ADP + H(+) [RHEA:24952]
  Evidence for the pathway: by sequence model
